MNXR184769: reaction in the MetaNetX namespace

Reaction: UDP + CPD0-1192 = UDP-N-acetyl-alpha-D-glucosamine + N-acetyl-D-glucosamine
Not balanced or not checked.
Compounds:
- UDP (MNXM1102128; chebi:58223), C9H11N2O12P2, charge -3, SMILES O=C1C=CN([C@@H]2O[C@H](COP(=O)([O-])OP(=O)([O-])[O-])[C@@H](O)[C@H]2O)C(=O)N1
- CPD0-1192 (MNXM726758; seedM:cpd26014), C32H52N4O21*2, charge 0, SMILES [*]OC[C@H]1O[C@@H](OC[C@H]2O[C@@H](OC[C@H]3O[C@@H](OC[C@H]4O[C@@H](O[*])[C@H](NC(C)=O)[C@@H](O)[C@@H]4O)[C@H](NC(C)=O)[C@@H](O)[C@@H]3O)[C@H](NC(C)=O)[C@@H](O)[C@@H]2O)[C@H](NC(C)=O)[C@@H](O)[C@@H]1O
- UDP-N-acetyl-alpha-D-glucosamine (MNXM1104529; chebi:57705), C17H25N3O17P2, charge -2, SMILES CC(=O)N[C@H]1[C@@H](OP(=O)([O-])OP(=O)([O-])OC[C@H]2O[C@@H](N3C=CC(=O)NC3=O)[C@H](O)[C@@H]2O)O[C@H](CO)[C@@H](O)[C@@H]1O
- N-acetyl-D-glucosamine (MNXM1105935; chebi:506227), C8H15NO6, charge 0, SMILES CC(=O)N[C@H]1C(O)O[C@H](CO)[C@@H](O)[C@@H]1O

The same reaction in each source database:
- ModelSEED rxn42724: UDP-N-acetylglucosamine + N-Acetyl-D-glucosamine = UDP + CPD0-1192
